Organism: Pelagibacter ubique (strain HTCC1062)

Sub-pathway: L-leucine from 3-methyl-2-oxobutanoate
Step 2 of 4: 3-isopropylmalate dehydratase large subunit, gene leuC (SAR11_0252), UniProt Q4FP15, EC 4.2.1.33
  (2R,3S)-3-isopropylmalate = (2S)-2-isopropylmalate [RHEA:32287]
  Cofactors: [4Fe-4S] cluster
  Function: Catalyzes the isomerization between 2-isopropylmalate and 3-isopropylmalate, via the formation of 2-isopropylmaleate.
  Evidence for the pathway: by sequence model
Step 2 of 4: 3-isopropylmalate dehydratase small subunit, gene leuD (SAR11_0251), UniProt Q4FP16, EC 4.2.1.33
  (2R,3S)-3-isopropylmalate = (2S)-2-isopropylmalate [RHEA:32287]
  Evidence for the pathway: by sequence model
Step 3 of 4: 3-isopropylmalate dehydrogenase, gene leuB (SAR11_0250), UniProt Q4FP17, EC 1.1.1.85
  (2R,3S)-3-isopropylmalate + NAD(+) = 4-methyl-2-oxopentanoate + CO2 + NADH [RHEA:32271]
  Cofactors: Mg(2+), Mn(2+)
  Location: Cytoplasm
  Evidence for the pathway: by sequence model

Pathway: L-leucine biosynthesis (amino-acid biosynthesis) in Pelagibacter ubique (strain HTCC1062).
